MNXR161551: Phospholipid: diacylglycerol acyltransferase (18:2(9Z,12Z)/20:5(5Z,8Z,11Z,14Z,17Z)/18:2(9Z,12Z))

Reaction: 1,2-Diacyl-sn-glycerol(18:2(9Z,12Z)/20:5(5Z,8Z,11Z,14Z,17Z)) + Phosphatidylcholine(18:0/18:2(9Z,12Z)) = 1-18:0-2-lysophosphatidylcholine + Triacylglycerol (18:2(9Z,12Z)/20:5(5Z,8Z,11Z,14Z,17Z)/18:2(9Z,12Z))
Not balanced or not checked.
Compounds:
- 1,2-Diacyl-sn-glycerol(18:2(9Z,12Z)/20:5(5Z,8Z,11Z,14Z,17Z)) (MNXM1091559; biggM:12dgr182n6205n3)
- Phosphatidylcholine(18:0/18:2(9Z,12Z)) (MNXM1093752; biggM:pc180182n6)
- 1-18:0-2-lysophosphatidylcholine (MNXM1091651; biggM:1agpc180)
- Triacylglycerol (18:2(9Z,12Z)/20:5(5Z,8Z,11Z,14Z,17Z)/18:2(9Z,12Z)) (MNXM1094223; biggM:tag182n6205n3182n6)

The same reaction in each source database:
- BiGG PLDAGAT_LNA_EPA_LNA_PC_4_c (Phospholipid: diacylglycerol acyltransferase (18:2(9Z,12Z)/20:5(5Z,8Z,11Z,14Z,17Z)/18:2(9Z,12Z))): 1-18:0-2-lysophosphatidylcholine + Triacylglycerol (18:2(9Z,12Z)/20:5(5Z,8Z,11Z,14Z,17Z)/18:2(9Z,12Z)) = Phosphatidylcholine(18:0/18:2(9Z,12Z)) + 1,2-Diacyl-sn-glycerol(18:2(9Z,12Z)/20:5(5Z,8Z,11Z,14Z,17Z))
